SynGO synapse annotation of Oprd1
GO-CAM causal activity model. Organism: Rattus norvegicus.
Rationale: The paper characterizes the sub cellular localization of both mu-type and delta-type opioid receptors using immuogold-silver and peroxidase labelling. Figure 1 is a quantification of the labelled profiles, showing a very high labeling rate of delta-type opioid receptors at dendritic spines. Figure 2 presents a quantification, showing that in labelled spines, a large proportion of delta-tpye immunolabeling is at the spine apparatus. Figure 4a shows a direct association of delta-type opioid receptors immunoreactivity with the spine apparatus.. Experimental description: 'Seven adult male Sprague Dawley rats (250-350 gm; Taconic, Germantown, NY) were anesthetized with sodium pentobarbital (100 mg/kg, i.p.).'

Annotated activities:
1. activity of Oprd1 [electron microscopy, immunodetection assay: PMID 11312309]
   occurs in: spine apparatus (part of striatum) [PMID 11312309]

Gene products: Oprd1